Pathway figure: Function of the Chondrocyte PI-3 Kinase-Akt Signaling Pathway is Stimulus Dependent
Paper: Function of the Chondrocyte PI-3 Kinase-Akt Signaling Pathway is Stimulus Dependent. Meredith A. Greene, et al. Osteoarthritis Cartilage. 2015 Jun;23(6):949-956. PMC4444401, F6
Automatic matches of the figure's words to Homo sapiens gene names (unchecked): IL1B, OSM, IL1R1, OSMR, IRS1, STAT3, MMP13

Caption: The integrated signaling network is color-coded to track pathways activated by IGF-1 (green), IL-1β (red), OSM (blue), and IL-1β/OSM (parallel red and blue). Solid lines with arrows indicate pathway activation and kinase phosphorylation by indicated stimulus. The dashed line is to indicate that IL-1β by itself does not stimulate Akt phosphorylation but does when used in combination with OSM. The weight of the lines indicates the relative level of phosphorylation stimulated (eg, IGF-1 is a strong stimulator of Akt phosphorylation and PG synthesis, so those green arrows are weighted heavily). This signaling network illustrates that while IGF-1 and the combination of IL-1β and OSM share activation of the PI-3K-Akt pathway, they have different downstream effects due to differential activation of the JNK and p38 MAP kinases as well as STAT3.
